MNXR191640: reaction in the MetaNetX namespace

Reaction: abieta-8,11,13-triene + NADP(+) + 2 H2O = H(+) + O2 + NADPH + miltiradiene
Mass and charge balanced.

The same reaction in each source database:
- ModelSEED rxn44858: NADPH + O2 + H+ + miltiradiene = 2 H2O + NADP + dehydroabietadiene
